# Oshosan
KEGG drug D09050
Also called: Kyuosan

## Properties
Component: Rhubarb, (Cnidium rhizome | Chinese cnidium rhizome)

## Efficacy
Analgesic, Antipyretic, Laxative

## Classification
Risk category of Japanese OTC drugs > Second-class OTC drugs > TCM formulas > Oshosan
Traditional Chinese Medicine in Japan > Formulas > Purgative formulas > Purgative formulas
Traditional Chinese Medicine in Japan > Formulas > Formulas for blood > Formulas for removing blood stasis

## Cross-references
PubChem: 96025731
